Organism: Mus musculus
Source: CORUM 5.0

Subunits:
1. Hsp90b1
2. Hspa5
3. Mzb1

Complex: Hsp90b1-Hspa5-Mzb1 complex